Causal activity model. Organism: Homo sapiens.

1. growth factor activity, enabled by GH1 [PMID 1549776]
   input: GHR [PMID 1549776]
   occurs in: extracellular region [PMID 5810834]
   part of: growth hormone receptor signaling pathway [PMID 1549776]
   directly positively regulates (+) step 2 (GHR growth hormone receptor activity) [PMID 1549776]
2. growth hormone receptor activity, enabled by GHR [PMID 2825030]
   input: JAK2 [PMID 2825030]
   occurs in: plasma membrane [PMID 2825030]
   part of: growth hormone receptor signaling pathway [PMID 2825030]
   directly positively regulates (+) step 3 (JAK2 non-membrane spanning protein tyrosine kinase activity) [PMID 2825030]
3. non-membrane spanning protein tyrosine kinase activity, enabled by JAK2 [PMID 15690087]
   input: GHR [PMID 15690087]
   occurs in: extrinsic component of cytoplasmic side of plasma membrane [PMID 8007942]
   part of: growth hormone receptor signaling pathway via JAK-STAT [PMID 15690087]
   indirectly positively regulates (+) step 4 (STAT5B DNA-binding transcription factor activity) [PMID 15690087]
4. DNA-binding transcription factor activity, enabled by STAT5B [PMID 8631883]
   occurs in: nucleus [PMID 29844444]
   part of: growth hormone receptor signaling pathway via JAK-STAT [PMID 12552091]

Gene products: GH1, GHR, JAK2, STAT5B

Model: The growth hormone receptor signaling pathway (Human).